Nkx6-1 (MGI:MGI:1206039)
GO-CAM causal activity model. Organism: Mus musculus.

Annotated activities:
- Nkx6-1 has DNA-binding transcription factor activity [author statement supported by traceable reference: PMID 10938085]
- Nkx6-1 acts causally upstream of or within cell differentiation (occurs in pancreas; results in acquisition of features of type B pancreatic cell) [mutant phenotype: PMID 15944193]
- Nkx6-1 acts causally upstream of or within smoothened signaling pathway (occurs in neural tube) [direct assay: PMID 18590716]
- Nkx6-1 acts causally upstream of or within regulation of axon extension [mutant phenotype: PMID 19592574]
- Nkx6-1 acts causally upstream of or within positive regulation of neuron differentiation [direct assay: PMID 10830170]
- Nkx6-1 acts causally upstream of or within oligodendrocyte differentiation (occurs in future spinal cord; results in acquisition of features of oligodendrocyte) [genetic interaction: PMID 15629701]
- Nkx6-1 acts causally upstream of or within negative regulation of glial cell differentiation (occurs in hindbrain) [genetic interaction: PMID 15629702]
- Nkx6-1 acts causally upstream of or within central nervous system neuron differentiation (occurs in midbrain) [mutant phenotype: PMID 19592574]
- Nkx6-1 acts causally upstream of or within endocrine pancreas development (results in development of pancreas) [genetic interaction, mutant phenotype: PMID 15944193]
- Nkx6-1 acts causally upstream of or within regulation of neuron migration (occurs in midbrain) [mutant phenotype: PMID 19592574]
- Nkx6-1 acts causally upstream of or within regulation of transcription by RNA polymerase II (part of spinal cord motor neuron cell fate specification) [genetic interaction, mutant phenotype: PMID 11567614]
- Nkx6-1 acts causally upstream of or within positive regulation of glial cell differentiation (occurs in neural tube lateral wall) [genetic interaction: PMID 15629702]
- Nkx6-1 acts causally upstream of or within positive regulation of glial cell differentiation (occurs in neural tube floor plate) [genetic interaction: PMID 15629702]
- Nkx6-1 acts causally upstream of or within cell differentiation (occurs in pancreas; results in acquisition of features of pancreatic A cell) [genetic interaction: PMID 15944193]
- Nkx6-1 acts causally upstream of or within regulation of transcription by RNA polymerase II [sequence orthology: PMID 20081190]
Other statements:
- Nkx6-1 (located in nucleus (part of type B pancreatic cell; part of islets of Langerhans)) [direct assay: PMID 16306355]
- Nkx6-1 (located in nucleus) [direct assay: PMID 14573534]